SynGO synapse annotation of Ppfia4
GO-CAM causal activity model. Organism: Mus musculus.
Rationale: Liprin-alpha 4 was shown to be enriched at parallel fiber-Purkinje cell synapses in adult mouse cerebellar cortex. Triple-labelling confocal immunofluorescence of liprin-alpha 4, calbindin (Purkinje cell dendritic trees and spines marker), and VGLUT1 (synaptic vesicle marker) . Liprin-alpha 4 did not co-distribute with calbindin but showed partial co-localization with VGLUT1 (Fig. 8). Rabbit polyclonal anti-liprin-alpha antibodies were raised against GST-tag fusion proteins containing the sequence (461-564 of liprin-a4 (EF428334)). 20/01/2021 Dnyanada: Information on antibody specificity: Figure 1K: Western blots with extracts of HeLa cells transfected with GFP-liprin alpha 4 were blotted against anti-liprinalpha4 antibody. The antibody specifically recognized a band of ~140kD representative of PPFIA4. Figure 1M: anti-liprinalpha4 antibody preadsorbed with liprin demonstrated no signal (labelled as "block").. Experimental description: Rabbit polyclonal anti-liprin-alpha antibodies were raised against GST-tag fusion proteins containing the sequence (461-564 of liprin-a4 (EF428334)).

Annotated activities:
1. activity of Ppfia4 [confocal microscopy, immunodetection assay: PMID 21618222]
   occurs in: presynapse (part of glutamatergic synapse (part of cerebellum)) [PMID 21618222]

2. activity of Ppfia4 [confocal microscopy, immunodetection assay: PMID 21618222]
   occurs in: presynapse (part of parallel fiber to Purkinje cell synapse) [PMID 21618222]

Gene products: Ppfia4